Relations of Homo sapiens MRPL23 in Comparative Toxicogenomics Database, through Pathway Commons
This database curates links between chemicals and genes. Its gene-to-gene pairs are inferred by rule, often only because both genes are linked to the same chemical, so the cited papers may not show a direct effect.

MRPL23 has its expression controlled by PIK3CA [PMID 20453058].
MRPL23 is affected by Bisphenol B [PMID 34186270]; CGP 52608 [PMID 28238834]; Copper [PMID 20971185]; acrolein [PMID 32845096]; all-trans-retinoic acid [PMID 23724009]; atrazine [PMID 22378314]; benzo[a]pyrene [PMID 27901495]; bisphenol A [PMID 21786754, 25181051, 30903817]; bisphenol F [PMID 31601247]; cadmium atom [PMID 35301059]; copper(II) sulfate [PMID 16973896, 19549813]; cyclosporin A [PMID 25562108]; diazinon [PMID 22964155]; diethylstilbestrol [PMID 36621641]; fulvestrant [PMID 31601247]; ivermectin [PMID 32959892]; lead(0) [PMID 28903495]; lipopolysaccharide [PMID 31059760]; ozone [PMID 32845096]; paracetamol [PMID 22230336, 25704631, 29067470, 31059760]; phenobarbital [PMID 19159669]; quercetin [PMID 21632981]; ribonucleotide; sodium arsenite [PMID 34032870]; thapsigargin [PMID 22378314].
MRPL23 is affected by tunicamycin [PMID 22378314]; valproic acid [PMID 17292431, 23179753, 25979313, 27188386, 29154799].
MRPL23 is in a complex with RORA.